Slc2a1: innate immunity interactions
Curated in InnateDB. Organism: Mus musculus.

Eed physically associates with Slc2a1 (physical association). coimmunoprecipitation, stem cell, embryo, PMID 24457600